Copb1: innate immunity interactions
Curated in InnateDB. Organism: Mus musculus.

- Eed interacts with Copb1 (physical association). coimmunoprecipitation, stem cell, embryo, PMID 24457600; affinity chromatography technology, PMID 24457600